Caption: (A) 13C-determined ratios of converging fluxes calculated from 13C labeling patterns in amino acids of whole-cell protein or purified reporter protein of E. coli wild-type batch grown on either 20% [U-13C]glucose and 80% (wt/wt) naturally labeled glucose or 100% [1-13C]glucose (indicated by the asterisk). Standard deviations were calculated by linearized error propagation (, ). (B) The directly calculated flux ratio values (black underlined numbers) at the resolved nodes and their inferred complementary values (gray numbers). Abbreviations: PP pathway, pentose phosphate pathway; ED pathway, Entner-Doudoroff pathway; TCA cycle, tricarboxylic acid cycle; ub, upper bound; lb, lower bound.
Paper: Subpopulation-Specific Metabolic Pathway Usage in Mixed Cultures as Revealed by Reporter Protein-Based 13C Analysis . Martin Rühl, et al. Appl Environ Microbiol. 2011 Mar;77(5):1816-1821. PMC3067264, F2
Pathway figure: 13C-determined ratios of converging fluxes calculated from 13C labeling patterns in amino acids of whole-cell protein or purified reporter protein of E
